# 7-Demethylmitomycin B
KEGG compound C21164
Also called: 6-Demethylmitomycin B

Properties:
Formula: C15H17N3O6
Exact mass: 335.1117
Mol weight: 335.31

Reactions:
S-Adenosyl-L-methionine + 7-Demethylmitomycin B <=> S-Adenosyl-L-homocysteine + Mitomycin B (R11192, EC 2.1.1.316)

Cross-references:
PubChem: 313369424
